Pathway: galactose metabolism
Organism: Yersinia pseudotuberculosis serotype IB (strain PB1/+)

Class: Carbohydrate metabolism

Member: Galactokinase, gene galK (YPTS_1247), UniProt B2K8R6, EC 2.7.1.6
  alpha-D-galactose + ATP = alpha-D-galactose 1-phosphate + ADP + H(+) [RHEA:13553]
  Location: Cytoplasm
  Evidence for the pathway: by sequence model
